GABRA4 (gamma-aminobutyric acid (GABA) A receptor, alpha 4)
Signalling relations curated in SPIKE. Organism: Homo sapiens.

Interacts with: PRKCG (IP) [PMID 16713569]